PF4-Thrombomodulin pair activating Protein C activation (Human)
Organism: Homo sapiens
Type: Gene Ontology causal activity model
Gene products: F2, F5, F8, PF4, PROC, THBD

Activities in causal order:
1. receptor ligand activity, enabled by PF4 [PMID 9395524]
   input: THBD [PMID 9395524]
   occurs in: extracellular region [PMID 7644496]
   part of: negative regulation of blood coagulation [PMID 9395524]
   directly positively regulates (+) step 2 (THBD signaling receptor activity) [PMID 29323190]

2. signaling receptor activity, enabled by THBD [PMID 10761923]
   input: PROC [PMID 26663133]
   occurs in: plasma membrane [PMID 17379830]
   part of: negative regulation of blood coagulation [PMID 10761923]
   provides input for step 3 (F2 serine-type endopeptidase activity) [PMID 10761923]

3. serine-type endopeptidase activity, enabled by F2 [PMID 12855810]
   input: PROC [PMID 1436107]
   occurs in: extracellular region [PMID 20421939]
   part of: negative regulation of blood coagulation [PMID 10761923]
   directly positively regulates (+) step 4 (PROC serine-type endopeptidase activity) [PMID 12855810]

4. serine-type endopeptidase activity, enabled by PROC [PMID 25748729]
   input: F8 [PMID 6791548]; F5 [PMID 6791548]
   occurs in: extracellular region [PMID 14718574]
   part of: negative regulation of blood coagulation [PMID 15005336]